Left side:
- a 1-acyl-sn-glycerol [1-acyl-sn-glycerol]: CHEBI:64683; formula C4H7O4R, charge 0; SMILES *C(=O)OC[C@@H](O)CO
- a 1,2-diacyl-sn-glycero-3-phosphocholine [1,2-diacyl-sn-glycero-3-phosphocholine]: CHEBI:57643; formula C10H18NO8PR2, charge 0; SMILES [1*]C(=O)OC[C@H](COP(=O)([O-])OCC[N+](C)(C)C)OC([2*])=O
Right side:
- a 1,3-diacylglycerol [1,3-diglyceride]: CHEBI:47777; formula C5H6O5R2, charge 0; SMILES [1*]C(=O)OCC(O)COC([2*])=O
- a 1-acyl-sn-glycero-3-phosphocholine [1-O-acyl-sn-glycero-3-phosphocholine]: CHEBI:58168; formula C9H19NO7PR, charge 0; SMILES [1*]C(=O)OC[C@@H](O)COP(=O)([O-])OCC[N+](C)(C)C
Reaction SMILES (left to right): *C(=O)OC[C@@H](O)CO.[1*]C(=O)OC[C@]([H])(COP(=O)([O-])OCC[N+](C)(C)C)OC([2*])=O>>[1*]C(=O)OCC(O)COC([2*])=O.[1*]C(=O)OC[C@@H](O)COP(=O)([O-])OCC[N+](C)(C)C
Status: preliminary, chemically balanced.

Enzymes curated in Swiss-Prot (5 proteins, 5 organisms):
- Bos taurus (Bovine): PLA2G15, Lysosomal phospholipase A and acyltransferase (Q8WMP9; physiological direction left-to-right; by similarity)
- Canis lupus familiaris (Dog) (Canis familiaris): PLA2G15, Lysosomal phospholipase A and acyltransferase (Q6XPZ3; physiological direction left-to-right; by similarity)
- Homo sapiens (Human): PLA2G15, Lysosomal phospholipase A and acyltransferase (Q8NCC3; physiological direction left-to-right; by similarity)
- Mus musculus (Mouse): Pla2g15, Lysosomal phospholipase A and acyltransferase (Q8VEB4; physiological direction left-to-right; curator inference; PMID:17626977)
- Rattus norvegicus (Rat): Pla2g15, Lysosomal phospholipase A and acyltransferase (Q675A5; physiological direction left-to-right; by similarity)

Literature: PMID:17626977

These participants make up RHEA:78143: a 1-acyl-sn-glycerol + a 1,2-diacyl-sn-glycero-3-phosphocholine = a 1,3-diacylglycerol + a 1-acyl-sn-glycero-3-phosphocholine
General form of 1 reaction(s):
- a 1-acyl-sn-glycerol + a 1,2-diacyl-sn-glycero-3-phosphocholine = a 1,3-diacyl-sn-glycerol + a 1-acyl-sn-glycero-3-phosphocholine (RHEA:39863)
